Organism: Saccharophagus degradans (strain 2-40 / ATCC 43961 / DSM 17024)

Sub-pathway: precorrin-2 from uroporphyrinogen III
Step 1 of 1: Siroheme synthase, gene cysG (Sde_1698), UniProt Q21K21, EC 2.1.1.107, 1.3.1.76, 4.99.1.4
  uroporphyrinogen III + 2 S-adenosyl-L-methionine = precorrin-2 + 2 S-adenosyl-L-homocysteine + H(+) [RHEA:32459]
  precorrin-2 + NAD(+) = sirohydrochlorin + NADH + 2 H(+) [RHEA:15613]
  siroheme + 2 H(+) = sirohydrochlorin + Fe(2+) [RHEA:24360]
  Evidence for the pathway: by sequence model

Sub-pathway: sirohydrochlorin from precorrin-2
Step 1 of 1: Siroheme synthase, gene cysG (Sde_1698), UniProt Q21K21, EC 2.1.1.107, 1.3.1.76, 4.99.1.4
  uroporphyrinogen III + 2 S-adenosyl-L-methionine = precorrin-2 + 2 S-adenosyl-L-homocysteine + H(+) [RHEA:32459]
  precorrin-2 + NAD(+) = sirohydrochlorin + NADH + 2 H(+) [RHEA:15613]
  siroheme + 2 H(+) = sirohydrochlorin + Fe(2+) [RHEA:24360]
  Function: Multifunctional enzyme that catalyzes the SAM-dependent methylations of uroporphyrinogen III at position C-2 and C-7 to form precorrin-2 via precorrin-1. Then it catalyzes the NAD-dependent ring dehydrogenation of precorrin-2 to yield sirohydrochlorin. Finally, it catalyzes the ferrochelation of sirohydrochlorin to yield siroheme.
  Evidence for the pathway: by sequence model

Sub-pathway: siroheme from sirohydrochlorin
Step 1 of 1: Siroheme synthase, gene cysG (Sde_1698), UniProt Q21K21, EC 2.1.1.107, 1.3.1.76, 4.99.1.4
  uroporphyrinogen III + 2 S-adenosyl-L-methionine = precorrin-2 + 2 S-adenosyl-L-homocysteine + H(+) [RHEA:32459]
  precorrin-2 + NAD(+) = sirohydrochlorin + NADH + 2 H(+) [RHEA:15613]
  siroheme + 2 H(+) = sirohydrochlorin + Fe(2+) [RHEA:24360]
  Function: Multifunctional enzyme that catalyzes the SAM-dependent methylations of uroporphyrinogen III at position C-2 and C-7 to form precorrin-2 via precorrin-1. Then it catalyzes the NAD-dependent ring dehydrogenation of precorrin-2 to yield sirohydrochlorin. Finally, it catalyzes the ferrochelation of sirohydrochlorin to yield siroheme.
  Evidence for the pathway: by sequence model

Pathway: siroheme biosynthesis (porphyrin-containing compound metabolism) in Saccharophagus degradans (strain 2-40 / ATCC 43961 / DSM 17024).
